itchb (ZFIN:ZDB-GENE-131024-2)
GO-CAM causal activity model. Organism: Danio rerio.

Annotated activities:
- itchb acts causally upstream of or within posterior lateral line neuromast primordium migration [mutant phenotype: PMID 25369329]